epigallocatechin gallate (part 8 of 12)
Homo sapiens, Comparative Toxicogenomics Database, MeSH C045651

- [potassium chromate(VI) co-treated with epigallocatechin gallate] results in decreased expression of PSRC1 mRNA (PMID 22079256)
- [potassium chromate(VI) co-treated with epigallocatechin gallate] results in increased expression of PTAFR mRNA (PMID 22079256)
- [potassium chromate(VI) co-treated with epigallocatechin gallate] results in decreased expression of PTER mRNA (PMID 22079256)
- [potassium chromate(VI) co-treated with epigallocatechin gallate] results in increased expression of PTGDS mRNA (PMID 22079256)
- 1-Butanol inhibits the reaction [epigallocatechin gallate results in increased expression of PTGS2 protein] (PMID 15210717)
- epigallocatechin gallate inhibits the reaction [Glucose results in increased expression of PTGS2 mRNA] (PMID 19557821)
- epigallocatechin gallate inhibits the reaction [Glucose results in increased expression of PTGS2 protein] (PMID 19557821)
- Go 6976 inhibits the reaction [epigallocatechin gallate results in increased expression of PTGS2 protein] (PMID 15210717)
- Propranolol promotes the reaction [epigallocatechin gallate results in increased expression of PTGS2 protein] (PMID 15210717)
- SB 203580 inhibits the reaction [epigallocatechin gallate results in increased expression of PTGS2 protein] (PMID 15210717)
- [potassium chromate(VI) co-treated with epigallocatechin gallate] results in decreased expression of PTK2 mRNA (PMID 22079256)
- [potassium chromate(VI) co-treated with epigallocatechin gallate] results in increased expression of PTP4A1 mRNA (PMID 22079256)
- [potassium chromate(VI) co-treated with epigallocatechin gallate] results in decreased expression of PTPN12 mRNA (PMID 22079256)
- [potassium chromate(VI) co-treated with epigallocatechin gallate] results in decreased expression of PTPN13 mRNA (PMID 22079256)
- [potassium chromate(VI) co-treated with epigallocatechin gallate] results in decreased expression of PTPN3 mRNA (PMID 22079256)
- [potassium chromate(VI) co-treated with epigallocatechin gallate] results in decreased expression of PTPN4 mRNA (PMID 22079256)
- [potassium chromate(VI) co-treated with epigallocatechin gallate] results in decreased expression of PTPRE mRNA (PMID 22079256)
- [potassium chromate(VI) co-treated with epigallocatechin gallate] results in decreased expression of PTPRJ mRNA (PMID 22079256)
- [potassium chromate(VI) co-treated with epigallocatechin gallate] results in decreased expression of PTRH1 mRNA (PMID 22079256)
- [potassium chromate(VI) co-treated with epigallocatechin gallate] results in decreased expression of PTX3 mRNA (PMID 22079256)
- [potassium chromate(VI) co-treated with epigallocatechin gallate] results in decreased expression of PUDP mRNA (PMID 22079256)
- [potassium chromate(VI) co-treated with epigallocatechin gallate] results in decreased expression of PUS10 mRNA (PMID 22079256)
- [potassium chromate(VI) co-treated with epigallocatechin gallate] results in decreased expression of PUS7 mRNA (PMID 22079256)
- [potassium chromate(VI) co-treated with epigallocatechin gallate] results in decreased expression of PUS7L mRNA (PMID 22079256)
- [potassium chromate(VI) co-treated with epigallocatechin gallate] results in decreased expression of PWP1 mRNA (PMID 22079256)
- [potassium chromate(VI) co-treated with epigallocatechin gallate] results in decreased expression of PXMP4 mRNA (PMID 22079256)
- epigallocatechin gallate inhibits the reaction [bisphenol A affects the expression of PYCARD mRNA] (PMID 35439536)
- [potassium chromate(VI) co-treated with epigallocatechin gallate] results in increased expression of PYGM mRNA (PMID 22079256)
- [potassium chromate(VI) co-treated with epigallocatechin gallate] results in decreased expression of QTGAL mRNA (PMID 22079256)
- [potassium chromate(VI) co-treated with epigallocatechin gallate] results in increased expression of RAB11FIP5 mRNA (PMID 22079256)
- [potassium chromate(VI) co-treated with epigallocatechin gallate] results in increased expression of RAB12 mRNA (PMID 22079256)
- [potassium chromate(VI) co-treated with epigallocatechin gallate] results in decreased expression of RAB1A mRNA (PMID 22079256)
- [potassium chromate(VI) co-treated with epigallocatechin gallate] results in increased expression of RAB1C mRNA (PMID 22079256)
- [potassium chromate(VI) co-treated with epigallocatechin gallate] results in decreased expression of RAB27B mRNA (PMID 22079256)
- [potassium chromate(VI) co-treated with epigallocatechin gallate] results in decreased expression of RAB28 mRNA (PMID 22079256)
- [potassium chromate(VI) co-treated with epigallocatechin gallate] results in decreased expression of RAB31 mRNA (PMID 22079256)
- [potassium chromate(VI) co-treated with epigallocatechin gallate] results in increased expression of RAB33B mRNA (PMID 22079256)
- [potassium chromate(VI) co-treated with epigallocatechin gallate] results in decreased expression of RAB3GAP2 mRNA (PMID 22079256)
- [potassium chromate(VI) co-treated with epigallocatechin gallate] results in decreased expression of RAB3IP mRNA (PMID 22079256)
- [potassium chromate(VI) co-treated with epigallocatechin gallate] results in decreased expression of RABGAP1 mRNA (PMID 22079256)
- [potassium chromate(VI) co-treated with epigallocatechin gallate] results in decreased expression of RABGAP1L mRNA (PMID 22079256)
- [potassium chromate(VI) co-treated with epigallocatechin gallate] results in increased expression of RAC1 mRNA (PMID 22079256)
- [potassium chromate(VI) co-treated with epigallocatechin gallate] results in decreased expression of RAD50 mRNA (PMID 22079256)
- [potassium chromate(VI) co-treated with epigallocatechin gallate] results in decreased expression of RAD51 mRNA (PMID 22079256)
- [potassium chromate(VI) co-treated with epigallocatechin gallate] results in decreased expression of RAD51B mRNA (PMID 22079256)
- [potassium chromate(VI) co-treated with epigallocatechin gallate] results in decreased expression of RAD51C mRNA (PMID 22079256)
- [potassium chromate(VI) co-treated with epigallocatechin gallate] results in increased expression of RAET1G mRNA (PMID 22079256)
- [potassium chromate(VI) co-treated with epigallocatechin gallate] results in decreased expression of RALGAPA2 mRNA (PMID 22079256)
- [potassium chromate(VI) co-treated with epigallocatechin gallate] results in decreased expression of RALGPS2 mRNA (PMID 22079256)
- [potassium chromate(VI) co-treated with epigallocatechin gallate] results in decreased expression of RAPGEF2 mRNA (PMID 22079256)
- [potassium chromate(VI) co-treated with epigallocatechin gallate] results in decreased expression of RAPGEF6 mRNA (PMID 22079256)
- [potassium chromate(VI) co-treated with epigallocatechin gallate] results in decreased expression of RARRES1 mRNA (PMID 22079256)
- [potassium chromate(VI) co-treated with epigallocatechin gallate] results in decreased expression of RARS1 mRNA (PMID 22079256)
- [potassium chromate(VI) co-treated with epigallocatechin gallate] results in decreased expression of RASAL2 mRNA (PMID 22079256)
- [potassium chromate(VI) co-treated with epigallocatechin gallate] results in decreased expression of RASGRP3 mRNA (PMID 22079256)
- [potassium chromate(VI) co-treated with epigallocatechin gallate] results in increased expression of RASL11A mRNA (PMID 22079256)
- [potassium chromate(VI) co-treated with epigallocatechin gallate] results in decreased expression of RASSF8 mRNA (PMID 22079256)
- epigallocatechin gallate results in decreased expression of and results in decreased phosphorylation of RB1 protein (PMID 15142168)
- [potassium chromate(VI) co-treated with epigallocatechin gallate] results in decreased expression of RBFOX2 mRNA (PMID 22079256)
- [potassium chromate(VI) co-treated with epigallocatechin gallate] results in increased expression of RBM15B mRNA (PMID 22079256)
- [potassium chromate(VI) co-treated with epigallocatechin gallate] results in decreased expression of RBM23 mRNA (PMID 22079256)
- [potassium chromate(VI) co-treated with epigallocatechin gallate] results in decreased expression of RBM45 mRNA (PMID 22079256)
- [potassium chromate(VI) co-treated with epigallocatechin gallate] results in decreased expression of RBMS1 mRNA (PMID 22079256)
- [potassium chromate(VI) co-treated with epigallocatechin gallate] results in decreased expression of RBX1 mRNA (PMID 22079256)
- [potassium chromate(VI) co-treated with epigallocatechin gallate] results in decreased expression of RCAN3 mRNA (PMID 22079256)
- [potassium chromate(VI) co-treated with epigallocatechin gallate] results in increased expression of RCL1 mRNA (PMID 22079256)
- [potassium chromate(VI) co-treated with epigallocatechin gallate] results in decreased expression of RECK mRNA (PMID 22079256)
- [epigallocatechin gallate co-treated with gallocatechol co-treated with epicatechin gallate co-treated with Catechin analog] inhibits the reaction [Tetradecanoylphorbol Acetate results in increased expression of RELA protein] (PMID 26187476)
- epigallocatechin gallate inhibits the reaction [Acrylamide results in increased expression of RELA protein] (PMID 24508477)
- epigallocatechin gallate inhibits the reaction [Glucose affects the localization of RELA protein] (PMID 19557821)
- epigallocatechin gallate inhibits the reaction [Particulate Matter results in increased phosphorylation of RELA protein] (PMID 31252129)
- epigallocatechin gallate inhibits the reaction [Tetradecanoylphorbol Acetate results in increased expression of RELA protein] (PMID 26187476)
- [potassium chromate(VI) co-treated with epigallocatechin gallate] results in decreased expression of REV3L mRNA (PMID 22079256)
- [potassium chromate(VI) co-treated with epigallocatechin gallate] results in decreased expression of RFLNA mRNA (PMID 22079256)
- [potassium chromate(VI) co-treated with epigallocatechin gallate] results in decreased expression of RFT1 mRNA (PMID 22079256)
- [potassium chromate(VI) co-treated with epigallocatechin gallate] results in decreased expression of RFX3 mRNA (PMID 22079256)
- [potassium chromate(VI) co-treated with epigallocatechin gallate] results in decreased expression of RFXANK mRNA (PMID 22079256)
- [potassium chromate(VI) co-treated with epigallocatechin gallate] results in increased expression of RGCC mRNA (PMID 22079256)
- [potassium chromate(VI) co-treated with epigallocatechin gallate] results in decreased expression of RGL1 mRNA (PMID 22079256)
- [potassium chromate(VI) co-treated with epigallocatechin gallate] results in increased expression of RGS2 mRNA (PMID 22079256)
- [potassium chromate(VI) co-treated with epigallocatechin gallate] results in decreased expression of RGS4 mRNA (PMID 22079256)
- [potassium chromate(VI) co-treated with epigallocatechin gallate] results in increased expression of RHBDD2 mRNA (PMID 22079256)
- [potassium chromate(VI) co-treated with epigallocatechin gallate] results in decreased expression of RHBDL2 mRNA (PMID 22079256)
- [potassium chromate(VI) co-treated with epigallocatechin gallate] results in decreased expression of RHOBTB1 mRNA (PMID 22079256)
- [potassium chromate(VI) co-treated with epigallocatechin gallate] results in decreased expression of RIC1 mRNA (PMID 22079256)
- [potassium chromate(VI) co-treated with epigallocatechin gallate] results in decreased expression of RIDA mRNA (PMID 22079256)
- [potassium chromate(VI) co-treated with epigallocatechin gallate] results in decreased expression of RIGI mRNA (PMID 22079256)
- [potassium chromate(VI) co-treated with epigallocatechin gallate] results in increased expression of RIOK3 mRNA (PMID 22079256)
- [potassium chromate(VI) co-treated with epigallocatechin gallate] results in decreased expression of RIOX2 mRNA (PMID 22079256)
- [potassium chromate(VI) co-treated with epigallocatechin gallate] results in increased expression of RLF mRNA (PMID 22079256)
- [potassium chromate(VI) co-treated with epigallocatechin gallate] results in decreased expression of RMDN1 mRNA (PMID 22079256)
- [potassium chromate(VI) co-treated with epigallocatechin gallate] results in increased expression of RMND5A mRNA (PMID 22079256)
- [potassium chromate(VI) co-treated with epigallocatechin gallate] results in decreased expression of RMND5B mRNA (PMID 22079256)
- [potassium chromate(VI) co-treated with epigallocatechin gallate] results in decreased expression of RNASEH2A mRNA (PMID 22079256)
- [potassium chromate(VI) co-treated with epigallocatechin gallate] results in increased expression of RND1 mRNA (PMID 22079256)
- [potassium chromate(VI) co-treated with epigallocatechin gallate] results in decreased expression of RNF115 mRNA (PMID 22079256)
- [potassium chromate(VI) co-treated with epigallocatechin gallate] results in decreased expression of RNF13 mRNA (PMID 22079256)
- [potassium chromate(VI) co-treated with epigallocatechin gallate] results in decreased expression of RNF144B mRNA (PMID 22079256)
- [potassium chromate(VI) co-treated with epigallocatechin gallate] results in decreased expression of RNF170 mRNA (PMID 22079256)
- [potassium chromate(VI) co-treated with epigallocatechin gallate] results in decreased expression of RNF180 mRNA (PMID 22079256)
- [potassium chromate(VI) co-treated with epigallocatechin gallate] results in decreased expression of RNF182 mRNA (PMID 22079256)
- [potassium chromate(VI) co-treated with epigallocatechin gallate] results in decreased expression of RNF19A mRNA (PMID 22079256)
- [potassium chromate(VI) co-treated with epigallocatechin gallate] results in decreased expression of RNF213 mRNA (PMID 22079256)
- [potassium chromate(VI) co-treated with epigallocatechin gallate] results in decreased expression of RNF216 mRNA (PMID 22079256)
- [potassium chromate(VI) co-treated with epigallocatechin gallate] results in decreased expression of RNF217 mRNA (PMID 22079256)
- [potassium chromate(VI) co-treated with epigallocatechin gallate] results in decreased expression of RNF26 mRNA (PMID 22079256)
- [potassium chromate(VI) co-treated with epigallocatechin gallate] results in increased expression of RNF6 mRNA (PMID 22079256)
- [potassium chromate(VI) co-treated with epigallocatechin gallate] results in decreased expression of RNFT1 mRNA (PMID 22079256)
- [potassium chromate(VI) co-treated with epigallocatechin gallate] results in decreased expression of RNGTT mRNA (PMID 22079256)
- [potassium chromate(VI) co-treated with epigallocatechin gallate] results in decreased expression of ROCK2 mRNA (PMID 22079256)
- [potassium chromate(VI) co-treated with epigallocatechin gallate] results in decreased expression of ROR2 mRNA (PMID 22079256)
- [potassium chromate(VI) co-treated with epigallocatechin gallate] results in increased expression of RP9 mRNA (PMID 22079256)
- [potassium chromate(VI) co-treated with epigallocatechin gallate] results in decreased expression of RPGRIP1L mRNA (PMID 22079256)
- [potassium chromate(VI) co-treated with epigallocatechin gallate] results in increased expression of RPL10 mRNA (PMID 22079256)
- [potassium chromate(VI) co-treated with epigallocatechin gallate] results in increased expression of RPL13 mRNA (PMID 22079256)
- [potassium chromate(VI) co-treated with epigallocatechin gallate] results in increased expression of RPL14 mRNA (PMID 22079256)
- [potassium chromate(VI) co-treated with epigallocatechin gallate] results in increased expression of RPL18A mRNA (PMID 22079256)
- [potassium chromate(VI) co-treated with epigallocatechin gallate] results in increased expression of RPL27A mRNA (PMID 22079256)
- [potassium chromate(VI) co-treated with epigallocatechin gallate] results in increased expression of RPL27AP6 mRNA (PMID 22079256)
- [potassium chromate(VI) co-treated with epigallocatechin gallate] results in increased expression of RPL28 mRNA (PMID 22079256)
- [potassium chromate(VI) co-treated with epigallocatechin gallate] results in increased expression of RPL34 mRNA (PMID 22079256)
- [potassium chromate(VI) co-treated with epigallocatechin gallate] results in increased expression of RPL37 mRNA (PMID 22079256)
- [potassium chromate(VI) co-treated with epigallocatechin gallate] results in increased expression of RPL37A mRNA (PMID 22079256)
- [potassium chromate(VI) co-treated with epigallocatechin gallate] results in decreased expression of RPL39L mRNA (PMID 22079256)
- [potassium chromate(VI) co-treated with epigallocatechin gallate] results in increased expression of RPL5 mRNA (PMID 22079256)
- [potassium chromate(VI) co-treated with epigallocatechin gallate] results in increased expression of RPP25 mRNA (PMID 22079256)
- [potassium chromate(VI) co-treated with epigallocatechin gallate] results in increased expression of RPS3A mRNA (PMID 22079256)
- [potassium chromate(VI) co-treated with epigallocatechin gallate] results in decreased expression of RPS6KA3 mRNA (PMID 22079256)
- [potassium chromate(VI) co-treated with epigallocatechin gallate] results in decreased expression of RPS6KA5 mRNA (PMID 22079256)
- epigallocatechin gallate promotes the reaction [Warfarin inhibits the reaction [Hydrogen Peroxide results in increased phosphorylation of RPS6KB1 protein]] (PMID 36162953)
- [potassium chromate(VI) co-treated with epigallocatechin gallate] results in decreased expression of RPS6KC1 mRNA (PMID 22079256)
- [potassium chromate(VI) co-treated with epigallocatechin gallate] results in increased expression of RPSAP15 mRNA (PMID 22079256)
- [potassium chromate(VI) co-treated with epigallocatechin gallate] results in decreased expression of RPTOR mRNA (PMID 22079256)
- [potassium chromate(VI) co-treated with epigallocatechin gallate] results in decreased expression of RPUSD3 mRNA (PMID 22079256)
- [potassium chromate(VI) co-treated with epigallocatechin gallate] results in increased expression of RPUSD4 mRNA (PMID 22079256)
- [potassium chromate(VI) co-treated with epigallocatechin gallate] results in increased expression of RRH mRNA (PMID 22079256)
- [potassium chromate(VI) co-treated with epigallocatechin gallate] results in increased expression of RRP8 mRNA (PMID 22079256)
- [potassium chromate(VI) co-treated with epigallocatechin gallate] results in increased expression of RSRC2 mRNA (PMID 22079256)
- [potassium chromate(VI) co-treated with epigallocatechin gallate] results in decreased expression of RTKN2 mRNA (PMID 22079256)
- [potassium chromate(VI) co-treated with epigallocatechin gallate] results in decreased expression of RTL3 mRNA (PMID 22079256)
- [potassium chromate(VI) co-treated with epigallocatechin gallate] results in decreased expression of RTN4IP1 mRNA (PMID 22079256)
- [potassium chromate(VI) co-treated with epigallocatechin gallate] results in decreased expression of RTTN mRNA (PMID 22079256)
- [potassium chromate(VI) co-treated with epigallocatechin gallate] results in decreased expression of RUFY1 mRNA (PMID 22079256)
- [potassium chromate(VI) co-treated with epigallocatechin gallate] results in decreased expression of RUNX2 mRNA (PMID 22079256)
- [potassium chromate(VI) co-treated with epigallocatechin gallate] results in decreased expression of RWDD2A mRNA (PMID 22079256)
- [potassium chromate(VI) co-treated with epigallocatechin gallate] results in decreased expression of S100A3 mRNA (PMID 22079256)
- [potassium chromate(VI) co-treated with epigallocatechin gallate] results in decreased expression of S100PBP mRNA (PMID 22079256)
- [potassium chromate(VI) co-treated with epigallocatechin gallate] results in decreased expression of SACM1L mRNA (PMID 22079256)
- [potassium chromate(VI) co-treated with epigallocatechin gallate] results in increased expression of SAFB2 mRNA (PMID 22079256)
- [potassium chromate(VI) co-treated with epigallocatechin gallate] results in decreased expression of SAMD9 mRNA (PMID 22079256)
- [potassium chromate(VI) co-treated with epigallocatechin gallate] results in decreased expression of SAMD9L mRNA (PMID 22079256)
- [potassium chromate(VI) co-treated with epigallocatechin gallate] results in decreased expression of SANBR mRNA (PMID 22079256)
- [potassium chromate(VI) co-treated with epigallocatechin gallate] results in increased expression of SAP18 mRNA (PMID 22079256)
- [potassium chromate(VI) co-treated with epigallocatechin gallate] results in decreased expression of SASH1 mRNA (PMID 22079256)
- [potassium chromate(VI) co-treated with epigallocatechin gallate] results in decreased expression of SASS6 mRNA (PMID 22079256)
- [potassium chromate(VI) co-treated with epigallocatechin gallate] results in increased expression of SAT1 mRNA (PMID 22079256)
- [potassium chromate(VI) co-treated with epigallocatechin gallate] results in increased expression of SAT2 mRNA (PMID 22079256)
- [potassium chromate(VI) co-treated with epigallocatechin gallate] results in decreased expression of SAYSD1 mRNA (PMID 22079256)
- [potassium chromate(VI) co-treated with epigallocatechin gallate] results in decreased expression of SCAI mRNA (PMID 22079256)
- [potassium chromate(VI) co-treated with epigallocatechin gallate] results in increased expression of SCAND3 mRNA (PMID 22079256)
- [potassium chromate(VI) co-treated with epigallocatechin gallate] results in decreased expression of SCAPER mRNA (PMID 22079256)
- [potassium chromate(VI) co-treated with epigallocatechin gallate] results in increased expression of SCD mRNA (PMID 22079256)
- [potassium chromate(VI) co-treated with epigallocatechin gallate] results in decreased expression of SCLY mRNA (PMID 22079256)
- [potassium chromate(VI) co-treated with epigallocatechin gallate] results in increased expression of SCML1 mRNA (PMID 22079256)
- [potassium chromate(VI) co-treated with epigallocatechin gallate] results in decreased expression of SCRN3 mRNA (PMID 22079256)
- [potassium chromate(VI) co-treated with epigallocatechin gallate] results in increased expression of SCRT1 mRNA (PMID 22079256)
- [potassium chromate(VI) co-treated with epigallocatechin gallate] results in decreased expression of SCYL3 mRNA (PMID 22079256)
- [potassium chromate(VI) co-treated with epigallocatechin gallate] results in decreased expression of SDHAF2 mRNA (PMID 22079256)
- [potassium chromate(VI) co-treated with epigallocatechin gallate] results in decreased expression of SEC14L1 mRNA (PMID 22079256)
- [potassium chromate(VI) co-treated with epigallocatechin gallate] results in decreased expression of SEC22A mRNA (PMID 22079256)
- [potassium chromate(VI) co-treated with epigallocatechin gallate] results in increased expression of SELENON mRNA (PMID 22079256)
- [potassium chromate(VI) co-treated with epigallocatechin gallate] results in increased expression of SELPLG mRNA (PMID 22079256)
- [potassium chromate(VI) co-treated with epigallocatechin gallate] results in decreased expression of SEMA6D mRNA (PMID 22079256)
- [potassium chromate(VI) co-treated with epigallocatechin gallate] results in decreased expression of SENP7 mRNA (PMID 22079256)
- [potassium chromate(VI) co-treated with epigallocatechin gallate] results in decreased expression of SERAC1 mRNA (PMID 22079256)
- [potassium chromate(VI) co-treated with epigallocatechin gallate] results in decreased expression of SERPINB1 mRNA (PMID 22079256)
- [potassium chromate(VI) co-treated with epigallocatechin gallate] results in decreased expression of SERPINB9 mRNA (PMID 22079256)
- [potassium chromate(VI) co-treated with epigallocatechin gallate] results in increased expression of SERTAD1 mRNA (PMID 22079256)
- [potassium chromate(VI) co-treated with epigallocatechin gallate] results in increased expression of SERTAD2 mRNA (PMID 22079256)
- [potassium chromate(VI) co-treated with epigallocatechin gallate] results in decreased expression of SERTAD3 mRNA (PMID 22079256)
- [potassium chromate(VI) co-treated with epigallocatechin gallate] results in decreased expression of SESTD1 mRNA (PMID 22079256)
- [potassium chromate(VI) co-treated with epigallocatechin gallate] results in increased expression of SF1 mRNA (PMID 22079256)
- [potassium chromate(VI) co-treated with epigallocatechin gallate] results in increased expression of SF3B4 mRNA (PMID 22079256)
- [potassium chromate(VI) co-treated with epigallocatechin gallate] results in decreased expression of SFMBT1 mRNA (PMID 22079256)
- [potassium chromate(VI) co-treated with epigallocatechin gallate] results in increased expression of SFRS16 mRNA (PMID 22079256)
- [potassium chromate(VI) co-treated with epigallocatechin gallate] results in increased expression of SGK1 mRNA (PMID 22079256)
- [potassium chromate(VI) co-treated with epigallocatechin gallate] results in decreased expression of SGMS1 mRNA (PMID 22079256)
- [potassium chromate(VI) co-treated with epigallocatechin gallate] results in decreased expression of SGO2 mRNA (PMID 22079256)
- [potassium chromate(VI) co-treated with epigallocatechin gallate] results in decreased expression of SH2D4A mRNA (PMID 22079256)
- [potassium chromate(VI) co-treated with epigallocatechin gallate] results in decreased expression of SH3PXD2B mRNA (PMID 22079256)
- [potassium chromate(VI) co-treated with epigallocatechin gallate] results in decreased expression of SHLD2 mRNA (PMID 22079256)
- [potassium chromate(VI) co-treated with epigallocatechin gallate] results in decreased expression of SHMT1 mRNA (PMID 22079256)
- [potassium chromate(VI) co-treated with epigallocatechin gallate] results in decreased expression of SHOC2 mRNA (PMID 22079256)
- [potassium chromate(VI) co-treated with epigallocatechin gallate] results in decreased expression of SHTN1 mRNA (PMID 22079256)
- [potassium chromate(VI) co-treated with epigallocatechin gallate] results in increased expression of SIDT2 mRNA (PMID 22079256)
- [potassium chromate(VI) co-treated with epigallocatechin gallate] results in decreased expression of SIGIRR mRNA (PMID 22079256)
- [potassium chromate(VI) co-treated with epigallocatechin gallate] results in increased expression of SIK1 mRNA (PMID 22079256)
- [potassium chromate(VI) co-treated with epigallocatechin gallate] results in decreased expression of SIM1 mRNA (PMID 22079256)
- [potassium chromate(VI) co-treated with epigallocatechin gallate] results in decreased expression of SIPA1L1 mRNA (PMID 22079256)
- [potassium chromate(VI) co-treated with epigallocatechin gallate] results in decreased expression of SIPA1L2 mRNA (PMID 22079256)
- [Gallic Acid co-treated with gallocatechol co-treated with epigallocatechin gallate co-treated with epicatechin gallate] affects the reaction [Hydrogen Peroxide affects the expression of SIRT1 protein] (PMID 29061316)
- [potassium chromate(VI) co-treated with epigallocatechin gallate] results in increased expression of SIX4 mRNA (PMID 22079256)
- [potassium chromate(VI) co-treated with epigallocatechin gallate] results in decreased expression of SKIC8 mRNA (PMID 22079256)
- [potassium chromate(VI) co-treated with epigallocatechin gallate] results in decreased expression of SKP2 mRNA (PMID 22079256)
- [potassium chromate(VI) co-treated with epigallocatechin gallate] results in decreased expression of SLC10A7 mRNA (PMID 22079256)
- [potassium chromate(VI) co-treated with epigallocatechin gallate] results in decreased expression of SLC16A13 mRNA (PMID 22079256)
- [potassium chromate(VI) co-treated with epigallocatechin gallate] results in decreased expression of SLC16A3 mRNA (PMID 22079256)
- [potassium chromate(VI) co-treated with epigallocatechin gallate] results in decreased expression of SLC17A5 mRNA (PMID 22079256)
- [potassium chromate(VI) co-treated with epigallocatechin gallate] results in decreased expression of SLC25A12 mRNA (PMID 22079256)
- [potassium chromate(VI) co-treated with epigallocatechin gallate] results in decreased expression of SLC25A13 mRNA (PMID 22079256)
- [potassium chromate(VI) co-treated with epigallocatechin gallate] results in increased expression of SLC25A2 mRNA (PMID 22079256)
- [potassium chromate(VI) co-treated with epigallocatechin gallate] results in decreased expression of SLC25A20 mRNA (PMID 22079256)
- [potassium chromate(VI) co-treated with epigallocatechin gallate] results in increased expression of SLC25A36 mRNA (PMID 22079256)
- [potassium chromate(VI) co-treated with epigallocatechin gallate] results in decreased expression of SLC25A46 mRNA (PMID 22079256)
- [potassium chromate(VI) co-treated with epigallocatechin gallate] results in decreased expression of SLC26A2 mRNA (PMID 22079256)
- [potassium chromate(VI) co-treated with epigallocatechin gallate] results in decreased expression of SLC27A2 mRNA (PMID 22079256)
- [potassium chromate(VI) co-treated with epigallocatechin gallate] results in decreased expression of SLC27A4 mRNA (PMID 22079256)
- [potassium chromate(VI) co-treated with epigallocatechin gallate] results in increased expression of SLC2A1 mRNA (PMID 22079256)
- Acetylcysteine inhibits the reaction [epigallocatechin gallate results in increased expression of SLC2A3 mRNA] (PMID 31857147)
